angptl4 (ZFIN:ZDB-GENE-041111-222)
GO-CAM causal activity model. Organism: Danio rerio.

Annotated activities:
- angptl4 acts causally upstream of or within apoptotic process involved in blood vessel morphogenesis [PMID 27834691]
- angptl4 acts causally upstream of or within response to bacterium [PMID 17055441]